MNXR203017: reaction in the MetaNetX namespace

Reaction: L-histidyl-L-alpha-amino acid (MNXM1561356) [side 1] = L-histidyl-L-alpha-amino acid (MNXM1561356) [side 2]
Mass and charge balanced. Transport between compartments.
Compounds:
- L-histidyl-L-alpha-amino acid (MNXM1561356; chebi:229964), C8H11N4O3*, charge 0, SMILES [*][C@H](NC(=O)[C@@H]([NH3+])CC1=CNC=N1)C(=O)[O-]

The same reaction in each source database:
- Rhea 79379: L-histidyl-L-alpha-amino acid(out) = L-histidyl-L-alpha-amino acid(in)
